Curated chemical-gene interactions, Comparative Toxicogenomics Database
Organism: Homo sapiens

Interactions in context:
- 2-(2-amino-3-methoxyphenyl)-4H-1-benzopyran-4-one inhibits the reaction [[LM-1685 co-treated with the compound] results in decreased expression of AKT1 protein modified form] (PMID 15867384)
- 2-(2-amino-3-methoxyphenyl)-4H-1-benzopyran-4-one inhibits the reaction [[LM-1685 co-treated with the compound] results in increased cleavage of CASP3 protein] (PMID 15867384)
- 2-(2-amino-3-methoxyphenyl)-4H-1-benzopyran-4-one inhibits the reaction [[LM-1685 co-treated with the compound] results in decreased expression of CCND1 protein] (PMID 15867384)
- 2-(2-amino-3-methoxyphenyl)-4H-1-benzopyran-4-one inhibits the reaction [[LM-1685 co-treated with the compound] results in increased activity of MAPK1 protein] (PMID 15867384)
- 2-(2-amino-3-methoxyphenyl)-4H-1-benzopyran-4-one inhibits the reaction [[LM-1685 co-treated with the compound] results in increased activity of MAPK3 protein] (PMID 15867384)
- 2-(2-amino-3-methoxyphenyl)-4H-1-benzopyran-4-one inhibits the reaction [[LM-1685 co-treated with the compound] results in increased cleavage of PARP1 protein] (PMID 15867384)

Effects on cell and tissue processes:
- the compound promotes the reaction [LM-1685 results in increased apoptotic process], in Cecum, Cell Line, Tumor (PMID 15867384)
- the compound results in increased apoptotic process, in Cecum, Cell Line, Tumor (PMID 15867384)
- LM-1685 promotes the reaction [the compound results in increased apoptotic process], in Cecum, Cell Line, Tumor (PMID 15867384)
- the compound results in decreased cell population proliferation, in Cecum, Cell Line, Tumor (PMID 15867384)
- the compound results in decreased cell population proliferation, in HeLa Cells (PMID 15867384)
- the compound results in decreased cell population proliferation, in Lung, Cell Line, Tumor (PMID 15867384)
- the compound results in decreased cell population proliferation, in Ovary, Cell Line, Tumor (PMID 15867384)
- the compound results in decreased cell population proliferation, in Pancreas, Cell Line, Tumor (PMID 15867384)
- the compound results in decreased cell population proliferation, in Connective Tissue, Cell Line, Tumor (PMID 15867384)
- the compound results in decreased cell population proliferation, in HCT116 Cells (PMID 15867384)
- LM-1685 promotes the reaction [the compound results in decreased cell population proliferation], in Cecum, Cell Line, Tumor (PMID 15867384)
- LM-1685 promotes the reaction [the compound results in decreased cell population proliferation], in HeLa Cells (PMID 15867384)
- LM-1685 promotes the reaction [the compound results in decreased cell population proliferation], in Lung, Cell Line, Tumor (PMID 15867384)
- LM-1685 promotes the reaction [the compound results in decreased cell population proliferation], in Ovary, Cell Line, Tumor (PMID 15867384)
- LM-1685 promotes the reaction [the compound results in decreased cell population proliferation], in Pancreas, Cell Line, Tumor (PMID 15867384)
- LM-1685 promotes the reaction [the compound results in decreased cell population proliferation], in Connective Tissue, Cell Line, Tumor (PMID 15867384)
- LM-1685 promotes the reaction [the compound results in decreased cell population proliferation], in HCT116 Cells (PMID 15867384)
- [LM-1685 promotes the reaction [the compound results in decreased cell population proliferation]] which results in decreased abundance of Dinoprostone, in Cecum, Cell Line, Tumor (PMID 15867384)
- [LM-1685 promotes the reaction [the compound results in decreased cell population proliferation]] which results in decreased expression of AKT1 protein modified form, in Cecum, Cell Line, Tumor (PMID 15867384)
- [LM-1685 promotes the reaction [the compound results in decreased cell population proliferation]] which results in decreased expression of CCND1 protein, in Cecum, Cell Line, Tumor (PMID 15867384)
- [LM-1685 promotes the reaction [the compound results in decreased cell population proliferation]] which results in increased activity of MAPK1 protein, in Cecum, Cell Line, Tumor (PMID 15867384)
- [LM-1685 promotes the reaction [the compound results in decreased cell population proliferation]] which results in increased activity of MAPK3 protein, in Cecum, Cell Line, Tumor (PMID 15867384)
- [LM-1685 promotes the reaction [the compound results in decreased cell population proliferation]] which results in increased cleavage of CASP3 protein, in Cecum, Cell Line, Tumor (PMID 15867384)
- [LM-1685 promotes the reaction [the compound results in decreased cell population proliferation]] which results in increased cleavage of PARP1 protein, in Cecum, Cell Line, Tumor (PMID 15867384)

Compound: carboxyamido-triazole (MeSH C062058)
